HGF/c-Met pathway facilitates the perineural invasion of pancreatic cancer by activating the mTOR/NGF axis
HGF/c-Met pathway facilitates the perineural invasion of pancreatic cancer by activating the mTOR/NGF axis. Tao Qin, et al. Cell Death Dis. 2022 Apr;13(4):387. PMC9023560, F7

A Activating the HGF/c-Met signaling pathway upregulated NGF expression via activating mTOR. Pancreatic cancer cells can recruit nerves and facilitate cancer cell invasion of nerves by increasing the expression of NGF. On the other hand, activating the HGF/c-Met/mTOR signaling can increase the invasion and migration ability of pancreatic cancer cells by upregulating N-cadherin and Vimentin but downregulating E-cadherin. It will facilitate cancer cells invading nerves. B Pancreatic cancer cells with high expression of c-Met can invade nerves more easily and metastasize farther along the nerve. Blocking the HGF/c-Met signaling pathway suppresses cancer cell invasion nerves and metastasis along nerves to distant places.

Possible Homo sapiens genes, matched automatically to the figure's text: MTOR, HGF, CDH2, NGF, CDH1
Possible Mus musculus genes, matched automatically to the figure's text: Mtor, di, Hgf, Cdh2, Ngf, Cdh1
